Vps50 (MGI:MGI:1920538)
Organism: Mus musculus
Type: Gene Ontology causal activity model

Annotated activities:
- Vps50 has SNARE binding [sequence orthology: PMID 25799061]
- Vps50 acts causally upstream of or within endocytic recycling [sequence orthology: PMID 25799061]
Other statements:
- Vps50 (located in recycling endosome) [sequence orthology: PMID 25799061]